# Haim-Munk syndrome
KEGG disease H00696
Also called: Keratosis palmoplantaris periodontopathia onychogryposis
Category: Congenital malformation

Haim-Munk syndrome is a rare autosomal recessive disorder of keratinization characterized by palmoplantar hyperkeratosis and marked periodontitis. Additional features include onychogryphosis, arachnodactyly, nail dysplasia, pes planus, and acroosteolysis. Mutations in cathepsin C gene cause this disease.

Genes
- CTSC (cathepsin C)

Pathways
- Apoptosis (hsa04210)
- Lysosome (hsa04142)

Classification
- Human diseases in ICD-11 classification > 20 Developmental anomalies > Multiple developmental anomalies or syndromes > LD27  Syndromes with skin or mucosal anomalies as a major feature

Cross-references
- ICD-11: LD27.Y
- MeSH: C537627
- OMIM: 245010

References
- Itin PH and Fistarol SK. Palmoplantar keratodermas. Clin Dermatol 23:15-22 (2005) doi:10.1016/j.clindermatol.2004.09.005
- Cury VF et al. A homozygous cathepsin C mutation associated with Haim-Munk syndrome. Br J Dermatol 152:353-6 (2005) doi:10.1111/j.1365-2133.2004.06278.x
- Hart TC et al. Haim-Munk syndrome and Papillon-Lefevre syndrome are allelic mutations in cathepsin C. J Med Genet 37:88-94 (2000) doi:10.1136/jmg.37.2.88
- Hart TC et al. Localisation of a gene for prepubertal periodontitis to chromosome 11q14 and identification of a cathepsin C gene mutation. J Med Genet 37:95-101 (2000) doi:10.1136/jmg.37.2.95
